chuanxiong rhizome preparation
Homo sapiens, Comparative Toxicogenomics Database, MeSH C534193

Chuanxiong rhizome preparation results in increased expression of mRNA:
- HMOX1 (PMID 19961840)

Chuanxiong rhizome preparation results in increased expression of protein:
- HMOX1 (PMID 19961840)
